Ligand: tepoditamab
Type: antibody

Targets:
CD3e [CD3E] (antibody, binding, selective; pKd 6.8; human)
C-type lectin domain family 12 member A [CLEC12A] (antibody, binding, selective; pKd 8.5; human)